# The DUF3592 or PF12158 (DUF3592) Family (TC 9.B.122)

Transporter Classification Database family. Class 9: Incompletely Characterized Transport Systems; subclass 9.B: Putative transport proteins.

Members of the DUF3592 or PF12158 family are about 150aas and have 2 putative TMSs, one at their N-termini and one at their C-termini.